An enzyme class
Reactions measured:
- Pyruvate + 2,2-Dialkylglycine <-> L-Alanine + CO2 + Dialkyl ketone
- Pyruvate + 2-Amino-2-methylpropanoate <-> L-Alanine + CO2 + Acetone

EC 4.1.1.64, 2,2-dialkylglycine decarboxylase (pyruvate) (SABIO-RK enzyme)
Other names: 2,2-dialkylglycine carboxy-lyase (amino-transferring; L-alanine-forming); dialkyl amino acid (pyruvate) decarboxylase; alpha-dialkyl amino acid transaminase; 2,2-dialkyl-2-amino acid-pyruvate aminotransferase; L-alanine-alpha-ketobutyrate aminotransferase; dialkylamino-acid decarboxylase (pyruvate); 2,2-dialkylglycine carboxy-lyase (amino-transferring)
Class: Lyases > Carbon-carbon lyases > carboxy-lyases